Organism: Mycobacterium leprae (strain TN)

Sub-pathway: AMP from IMP
Step 1 of 2: Adenylosuccinate synthetase, gene purA (ML0280), UniProt O69595, EC 6.3.4.4
  IMP + L-aspartate + GTP = N(6)-(1,2-dicarboxyethyl)-AMP + GDP + phosphate + 2 H(+) [RHEA:15753]
  Cofactors: Mg(2+)
  Location: Cytoplasm
  Function: Plays an important role in the de novo pathway of purine nucleotide biosynthesis. Catalyzes the first committed step in the biosynthesis of AMP from IMP.
  Evidence for the pathway: by sequence model

Pathway: AMP biosynthesis via de novo pathway (purine metabolism) in Mycobacterium leprae (strain TN).
